CDP-diacylglycerol biosynthesis II

Organisms with evidence: Arabidopsis thaliana col, Escherichia coli K-12 substr. MG1655
Source: MetaCyc

Identifier: PWY0-1319
Pathway class: CDP-diacylglycerol Biosynthesis
Part of: superpathway of phospholipid biosynthesis II (plants); superpathway of phospholipid biosynthesis I (bacteria); phosphatidylglycerol biosynthesis I; superpathway of cardiolipin biosynthesis (bacteria)
Linked pathways: glycerone phosphate -> glycolysis I (from glucose 6-phosphate); a CDP-diacylglycerol -> cardiolipin biosynthesis I -> phosphatidylserine and phosphatidylethanolamine biosynthesis I
Expected taxonomic range: Viridiplantae; Pseudomonadota
References: PMID 9370311, 16774646

Summary:
General Background

Phospholipids are important membrane components. Most of the phospholipids belong to the category of phosphoglycerides. The simplest phosphoglycerides, which are known as phosphatidates, are composed of a glycerol molecule attached to two fatty acids and one phosphate group. The carboxyl group of each fatty acid is esterified to the hydroxyl groups on carbon-1 and carbon-2 of the glycerol molecule, while the phosphate group is attached to carbon-3 by an ester link. Phosphatidates are precursors for many phosphoglycerides found in animals, plants and yeast, including a phosphatidylinositol, an L-1-phosphatidylserine, an L-1-phosphatidylethanolamine, and a cardiolipin.

As part of the synthesis of phosphoglycerides, either the phosphatidate or the modifying compound need to be activated by CTP. In some cases, the modifying compound is activated, as in the case of choline and ethanolamine, which form CDP-choline and CDP-ethanolamine, respectively. However, in the case of other compounds, such as L-serine and myo-inositol, the phosphatidate is activated first, forming a CDP-diacylglycerol, which then reacts with the modifying compound to form the phosphoglyceride.

About This Pathway

This pathway describes the biosynthesis of a CDP-diacylglycerol in some Gram-negative bacteria (primarily the Gammaproteobacteria) as well as the chloroplasts of green plants. In this pathway the production of the intermediate a 1-acyl-sn-glycerol 3-phosphate is catalyzed by a type of the membrane-bound enzyme glycerol-3-phosphate acyltransferase that uses an acyl-[acyl-carrier protein] as the acyl donor.

Bacteria enzymes that can utilze an acyl-[acyl-carrier protein] are found only in some Gram-negative bacteria. They are encoded by the plsB gene, and can also utilize a long-chain acyl-CoA thioesters. The plasitidic enzyme can use only an acyl-[acyl-carrier protein] [PMID 9370311].

The addition of the second acyl moiety is catalyzed by 1-acylglycerol-3-phosphate O-acyltransferase. The bacterial enzyme, which is universally expressed in all bacteria, is encoded by plsC. As in the case of PlsB, it can utilize either a fatty acyl-[acp] or an acyl-CoA thioester as the acyl donor.

A pathway that describes the usage of acyl-CoA donors can be found at CDP-diacylglycerol biosynthesis I. It should be noted that most bacteria utilize a different route for the synthesis of a 1-acyl-sn-glycerol 3-phosphate, as described in CDP-diacylglycerol biosynthesis III.

More information can be found in superpathway of phospholipid biosynthesis II (plants).

Steps:
1. glycerone phosphate + NAD(P)H + H+ => sn-glycerol 3-phosphate + NAD(P)+ (EC 1.1.1.94; GLYC3PDEHYDROGBIOSYN-RXN)
   enzyme: glycerol-3-phosphate dehydrogenase [Clostridium acetobutylicum], encoded by gpsA (CA_C1712)
   enzyme: glycerol-3-phosphate dehydrogenase [Escherichia coli], encoded by gpsA (b3608); inhibited by sn-glycerol 3-phosphate (competitive), palmitoyl-CoA (noncompetitive), a long-chain fatty acyl-CoA; located in cytosol
   enzyme: glycerol-3-phosphate dehydrogenase [Synechocystis sp. PCC 6803], encoded by gpsA (slr1755)
2. an acyl-[acyl-carrier protein] + sn-glycerol 3-phosphate => a 1-acyl-sn-glycerol 3-phosphate + a soluble [acyl-carrier protein] (EC 2.3.1.15; RXN-10462)
   enzyme: acyl-acp:sn-glycerol-3-phosphate 1-O-acyltransferase [Escherichia coli], encoded by plsB (b4041); located in inner membrane (sensu Gram-negative Bacteria)
   enzyme: acyl-acp:sn-glycerol-3-phosphate 1-O-acyltransferase [Arabidopsis thaliana], encoded by ATS1 (At1g32200)
   enzyme: acyl-acp:sn-glycerol-3-phosphate 1-O-acyltransferase [Homo sapiens], encoded by GPAM (Q9HCL2); located in plasma membrane (sensu Animalia), mitochondrial inner membrane, mitochondrial outer membrane, mitochondrion
3. an acyl-[acyl-carrier protein] + a 1-acyl-sn-glycerol 3-phosphate => a 1,2-diacyl-sn-glycerol 3-phosphate + a soluble [acyl-carrier protein] (EC 2.3.1.51; 1-ACYLGLYCEROL-3-P-ACYLTRANSFER-RXN)
   enzyme: acyl-[acp]:1-acyl-sn-glycerol-3-phosphate 2-O-acyltransferase [Escherichia coli], encoded by plsC (b3018); located in inner membrane (sensu Gram-negative Bacteria)
   enzyme: lysophosphatidate acyltransferase [Arabidopsis thaliana], encoded by ATS2 (At4g30580)
   enzyme: 1-acyl-sn-gylcerol-3-phosphate acyl transferase [Saccharomyces cerevisiae], encoded by SLC1 (YDL052C)
   enzyme: 1-acylglycerol-3-phosphate acyltransferase [Streptococcus pneumoniae], encoded by plsC (spr1465)
4. CTP + a 1,2-diacyl-sn-glycerol 3-phosphate + H+ => a CDP-diacylglycerol + diphosphate (EC 2.7.7.41; CDPDIGLYSYN-RXN)
   enzyme: phosphatidate cytidylyltransferase [Arabidopsis thaliana], encoded by VTE5 (At5g04490); located in chloroplast membrane
   enzyme: phosphatidate cytidylyltransferase, gene not recorded (protein phosphatidate cytidylyltransferase 1)
   enzyme: CTP:phosphatidate cytidyltransferase [Escherichia coli], encoded by cdsA (b0175); located in inner membrane (sensu Gram-negative Bacteria)
   enzyme: CDP-diacylglycerol synthase [Arabidopsis thaliana], encoded by AT1G62430 (At1g62430); located in membrane
   enzyme: CDP-diacylglycerol synthase, gene not recorded
   enzyme: phosphatidate cytidylyltransferase [Staphylococcus aureus], encoded by cdsA (SAV1261)
   enzyme: phosphatidate cytidylyltransferase [Homo sapiens], encoded by CDS1; located in membrane, endoplasmic reticulum
   enzyme: phosphatidate cytidylyltransferase [Homo sapiens], encoded by CDS2; located in mitochondrial inner membrane

Genes (12): gpsA, plsB, ATS1, GPAM, plsC, ATS2, SLC1, VTE5, cdsA, AT1G62430, CDS1, CDS2
